RHEA:46996: 6-hydroxy-N-methylmyosmine + H2O = 6-hydroxypseudooxynicotine

Left side:
- 6-hydroxy-N-methylmyosmine: CHEBI:87164; formula C10H13N2O, charge 1; SMILES C[NH+]1CCC=C1c1ccc(O)nc1
- H2O [water]: CHEBI:15377; formula H2O, charge 0; SMILES O
Right side:
- 6-hydroxypseudooxynicotine [6-hydroxypseudooxynicotinium(1+)]: CHEBI:58682; formula C10H15N2O2, charge 1; SMILES C[NH2+]CCCC(=O)c1ccc(O)nc1
Reaction SMILES (left to right): C[NH+]1CCC=C1C1=CN=C(O)C=C1.[H]O[H]>>C[NH2+]CCCC(=O)C1=CN=C(O)C=C1
Status: approved, chemically balanced.
Cross-references: MetaCyc RXN-16527; KEGG R11048
Comment: This reaction can occur spontaneously. RHEA:46996 part of RHEA:11880. RHEA:46996 part of RHEA:10012.

Literature: PMID:16095622, PMID:25002425, PMID:9878353, PMID:26744768, PMID:5646150, PMID:5849820
